Organism: Yersinia pestis

Sub-pathway: dTMP from thymine
Step 1 of 2: Thymidine phosphorylase, gene deoA (YPO0437), UniProt Q74PY8, EC 2.4.2.4
  thymidine + phosphate = 2-deoxy-alpha-D-ribose 1-phosphate + thymine [RHEA:16037]
  Function: The enzymes which catalyze the reversible phosphorolysis of pyrimidine nucleosides are involved in the degradation of these compounds and in their utilization as carbon and energy sources, or in the rescue of pyrimidine bases for nucleotide synthesis.
  Evidence for the pathway: by sequence model

Pathway: dTMP biosynthesis via salvage pathway (pyrimidine metabolism) in Yersinia pestis.
